Pentose phosphate pathway in Natronomonas pharaonis
Subsystem of OptFlux repository model iOG654, a genome-scale metabolic model of Natronomonas pharaonis. It holds 12 reactions.
The model file names no subsystems; reactions are grouped by the subsystem or pathway that their identifiers have in BiGG, VMH, KEGG or MetaCyc, so a group may be only a fragment of its pathway.

reaction | equation | compartment | EC | gene rule | PMID
5.4.2.7 | 2-Deoxy-D-ribose 1-phosphate <=> 2-Deoxy-D-ribose 5-phosphate | intracellular | - | - | -
2-Deoxy-D-ribose-5-phosphate acetaldehyde-lyase | 2-Deoxy-D-ribose 5-phosphate <=> D-Glyceraldehyde 3-phosphate + Acetaldehyde | intracellular | - | - | -
2.7.1.15 | Deoxyribose + ATP => 2-Deoxy-D-ribose 5-phosphate + ADP + H+ | intracellular | - | - | -
D-Ribose 1,5-phosphomutase | D-Ribose 1-phosphate <=> D-Ribose 5-phosphate | intracellular | - | - | -
D-Ribose-5-phosphate ketol-isomerase | D-Ribose 5-phosphate <=> D-Ribulose 5-phosphate | intracellular | - | - | -
ATP:D-ribose-5-phosphate pyrophosphotransferase | ATP + D-Ribose 5-phosphate <=> AMP + 5-Phospho-alpha-D-ribose 1-diphosphate + H+ | intracellular | - | - | -
2.7.4.23 | D-Ribose 1,5-bisphosphate + ATP <=> 5-Phospho-alpha-D-ribose 1-diphosphate + ADP | intracellular | - | - | -
ATP:D-ribose 5-phosphotransferase | ATP + D-Ribose => ADP + D-Ribose 5-phosphate + H+ | intracellular | - | - | -
ATP:2-dehydro-3-deoxy-D-gluconate 6-phosphotransferase | ATP + 2-Dehydro-3-deoxy-D-gluconate <=> ADP + 2-Dehydro-3-deoxy-6-phospho-D-gluconate + H+ | intracellular | - | - | -
D-Glucono-1,5-lactone lactonohydrolase | D-Glucono-1,5-lactone + H2O <=> D-Gluconic acid + H+ | intracellular | - | - | -
ATP:D-Gluconate 6-phosphotransferase | ATP + D-Gluconic acid => ADP + 6-Phospho-D-gluconate + H+ | intracellular | - | - | -
6-Phospho-D-gluconate:NADP+ 2-oxidoreductase (decarboxylating) | 6-Phospho-D-gluconate + NADP+ => D-Ribulose 5-phosphate + CO2 + NADPH | intracellular | - | - | -